Curated chemical-gene interactions, Comparative Toxicogenomics Database
Organism: Chilo suppressalis

The compound results in increased expression of mRNA:
- SOD2 (PMID 29939281)

Interactions in context:
- SOD2 protein results in decreased susceptibility to the compound (PMID 29939281)

Compound: cumene hydroperoxide (MeSH C007164)
